Pathway: oxidative phosphorylation
Organism: Staphylococcus aureus (strain MSSA476)

Class: Energy metabolism

Member: Probable quinol oxidase subunit 1, gene qoxB (SAS0995), UniProt Q6GAF3, EC 1.10.3.-
  2 a quinol + O2 = 2 a quinone + 2 H2O [RHEA:55376]
  Cofactors: Cu cation, ferriheme a
  Location: Cell membrane; Multi-pass membrane protein
